MNXR180270: TR_met226_c_p

Reaction: 1D-myo-inositol 4-phosphate [side 1] = 1D-myo-inositol 4-phosphate [side 2]
Mass and charge balanced. Transport between compartments.

The same reaction in each source database:
- ModelSEED rxn33102 (TR_met226_c_p): Inositol 4-phosphate [inside] = Inositol 4-phosphate [outside]
